Organism: Homo sapiens
Type: enzyme
General function: Involved in carboxy-lyase activity
Domains: Pyridoxal_deC (PF00282)

Associated metabolites:
Pyridoxal 5'-phosphate

Gene Ontology:
Function: binding; catalytic activity; lyase activity; carbon-carbon lyase activity; carboxy-lyase activity; cofactor binding; pyridoxal phosphate binding
Process: metabolic process; cellular metabolic process; organic acid metabolic process; oxoacid metabolic process; carboxylic acid metabolic process; cellular amino acid and derivative metabolic process

Protein: DDC protein (gene DDC, UniProt Q6IBS8, HMDBP08996, locus 7p12.2)